SOX21 (Homo sapiens): relations recorded in Comparative Toxicogenomics Database
Pathway Commons computed the links between genes from records about chemicals. Many just mean that two genes share a chemical or a treatment in the cited papers.

SOX21 has its expression controlled by NOG [PMID 27188386].
SOX21 is affected by 1-nitropyrene [PMID 19041380]; 2-palmitoylglycerol [PMID 37199045]; 3,3',5,5'-tetrabromobisphenol A [PMID 33476716]; 5-aza-2'-deoxycytidine [PMID 23300844]; Arsenic [PMID 32525701]; N(alpha)-methyl-L-tryptophan [PMID 31054353]; benzo[a]pyrene [PMID 22316170, 27195522, 27901495]; bis(2-ethylhexyl) phthalate [PMID 31163220]; bisphenol A [PMID 33476716]; cisplatin [PMID 23300844, 27392435]; cobalt dichloride [PMID 22941251]; cytarabine [PMID 21198554]; dorsomorphin [PMID 27188386]; fonofos [PMID 22847954]; iron dichloride [PMID 35984750]; parathion [PMID 22847954]; phenylmercury acetate [PMID 26272509, 27188386]; silicon dioxide [PMID 25895662]; temozolomide [PMID 31758290]; terbufos [PMID 22847954]; testosterone [PMID 33359661].